Pathway figure: The relationship between dNTP pool levels and mutagenesis in an Escherichia coli NDP kinase mutant
Paper: The relationship between dNTP pool levels and mutagenesis in an Escherichia coli NDP kinase mutant. Jared Nordman, et al. Proc Natl Acad Sci U S A. 2008 Jul 22;105(29):10197-10202. PMC2453072, F3
Possible Homo sapiens genes, matched automatically to the figure's text: DCD, UNG, DUT

Caption: E. coli NDP kinase genetic and biochemical interactions suggest that ndk could function at the interface between dNTP synthesis and base excision repair. The uracil glycosylase base excision repair pathway (Left) and the pathway of de novo thymidylate biosynthesis pathway (Right) are shown. Arrows with asterisk indicate genetic interactions identified in this study. The Ndk/Ung functional biochemical interaction was identified by Goswami et al. (). Additionally, Ndk and human Nm23-H2 have been shown to cleave DNA and suggested to do so in a mechanism similar to AP lyases (). The schematic representation of the uracil BER pathway was adapted from ref. .
